# Bestrophin;Other_transporters
Organism: Homo sapiens
Source: Almen2009, classes

Members (3):
- BEST2, BEST3, BEST4